MNXR183304: octanoyl-CoA:malonyl-[acyl-carrier protein] C-heptanoyltransferase (decarboxylating, CoA-forming)

Reaction: octanoyl-CoA + Malonyl-acyl-carrierprotein- = CO2 + CoA + 3-oxodecanoyl-acp
Not balanced or not checked.
Compounds:
- octanoyl-CoA (MNXM1093479; chebi:57386), C29H46N7O17P3S, charge -4, SMILES CCCCCCCC(=O)SCCNC(=O)CCNC(=O)[C@H](O)C(C)(C)COP(=O)([O-])OP(=O)([O-])OC[C@H]1O[C@@H](N2C=NC3=C2N=CN=C3N)[C@H](O)[C@@H]1OP(=O)([O-])[O-]
- Malonyl-acyl-carrierprotein- (MNXM731940; seedM:cpd11492)
- CO2 (MNXM13; chebi:16526), CO2, charge 0, SMILES O=C=O
- CoA (MNXM727276; chebi:57287), C21H32N7O16P3S, charge -4, SMILES CC(C)(COP(=O)([O-])OP(=O)([O-])OC[C@H]1O[C@@H](N2C=NC3=C2N=CN=C3N)[C@H](O)[C@@H]1OP(=O)([O-])[O-])[C@@H](O)C(=O)NCCC(=O)NCCS
- 3-oxodecanoyl-acp (MNXM728595; seedM:cpd11487)
EC numbers: 2.3.1.207 (beta-ketodecanoyl-[acyl-carrier-protein] synthase)

The same reaction in each source database:
- ModelSEED rxn40059 (octanoyl-CoA:malonyl-[acyl-carrier protein] C-heptanoyltransferase (decarboxylating, CoA-forming)): Octanoyl-CoA + Malonyl-acyl-carrierprotein- = CoA + CO2 + 3-oxodecanoyl-acp
